# AC-178,335
Type: peptide

Targets:
SST2 receptor [Sstr2] (antagonist; pKi 6.8; rat; PMID 9804621)
SST5 receptor [Sstr5] (antagonist; pKi 6.6; rat; PMID 9804621)